Possible Homo sapiens genes, matched automatically to the figure's text: CXCL10, CXCL11, CXCL12, CXCL13, CXCL14, CXCL9, PF4, CXCL1, CXCL2, CXCL3, CXCL5, CXCL6, CXCL8, PPBP, SOAT1, STAT1, STAT2, STAT3, STAT4, STAT6, STAT5A, STAT5B, JAK1, JAK2, JAK3, TYK2, MAPK3, MAPK1, AKT1, AKT2, AKT3, PIK3CA, PIK3CB, PIK3CD, PIK3CG, PIK3R3, PIK3R4, PIK3R5, PIK3R6, PIK3R1, PIK3R2, IL2, TNF

Caption: The interaction between chemokine signaling pathways and HBV infection. Chemokines activate intracellular JAK/STAT, ERK1/2, and PI3K/AKT signaling pathways, promote the secretion of antiviral proteins (IFN-γ, TNF-α, IL-2), promote activated cell migration, cell morphology change, survival, anti-apoptosis, and decrease HBsAg and HBV DNA.
Paper: Novel Molecular Therapeutics Targeting Signaling Pathway to Control Hepatitis B Viral Infection. Yan Yan, et al. Front Cell Infect Microbiol. 2022;12:847539. PMC8894711, F3
Pathway figure: Novel Molecular Therapeutics Targeting Signaling Pathway to Control Hepatitis B Viral Infection
